Ortholog: MFS transporter, BCD family, chlorophyll transporter
KEGG ortholog K08226
Symbol: pucC

Functional classification
  KEGG Orthology (KO) > Brite Hierarchies > Protein families: signaling and cellular processes > Transporters
  Transporters > Major facilitator superfamily (MFS) > Metal transporters > Putative bacteriochlorophyll delivery (BCD) family

Genes in model organisms
  Synechocystis sp. PCC 6803: sll1906

Cross-references
  COG: COG0477
  TC: 2.A.1.41
